MNXR103068: Pyruvate Oxidase (2)

Reaction: 2 CO2 + 2 acetyl phosphate + 4 H2O2 = 2 H(+) + 2 pyruvate + 3 O2 + 2 phosphate + 2 H2O
Mass and charge balanced.
Compounds:
- CO2 (MNXM13; chebi:16526), CO2, charge 0, SMILES O=C=O
- acetyl phosphate (MNXM280; chebi:22191), C2H3O5P, charge -2, SMILES CC(=O)OP(=O)([O-])[O-]
- H2O2 (MNXM732620; chebi:16240), H2O2, charge 0, SMILES [H]OO[H]
- H(+) (MNXM1; mnx:PROTON), H, charge 1, SMILES [H+]
- pyruvate (MNXM23; chebi:15361), C3H3O3, charge -1, SMILES CC(=O)C(=O)[O-]
- O2 (MNXM735438; chebi:15379), O2, charge 0, SMILES O=O
- phosphate (MNXM9; chebi:43474), HO4P, charge -2, SMILES [H]OP(=O)([O-])[O-]
- H2O (WATER; mnx:WATER), H2O, charge 0, SMILES [H]O[H]

The same reaction in each source database:
- BiGG POX2 (Pyruvate Oxidase (2)): Acetyl phosphate + CO2 CO2 + 2 Hydrogen peroxide = H+ + H2O H2O + 1.5 O2 O2 + Phosphate + Pyruvate
- ModelSEED rxn10878 (Pyruvate Oxidase (2); POX2): H2O + 1.5 O2 + Phosphate + Pyruvate + H+ = CO2 + 2 H2O2 + Acetylphosphate
